EHF (ets homologous factor)
Signalling relations curated in SPIKE. Organism: Homo sapiens.

Member of: ETS TFs (family)
Interacts with: ELF3 (Y2H) [PMID 17145710, 17353931]